Ortholog: Straboviridae baseplate wedge protein Gp8
KEGG ortholog K26785
Symbol: gp8

Pathways
Virion - Bacteriophages T4 and T7 (map03259)

Functional classification
KEGG Orthology (KO) > Brite Hierarchies > Viral protein families > Viral proteins
Viral proteins > dsDNA viruses (phages) > Escherichia phage

Cross-references
TC: 1.K.1.1.1

References
Efimov VP et al. Nucleotide sequences of bacteriophage T4 genes 6, 7 and 8. Nucleic Acids Res 18:5313 (1990) PMID:2402473
Leiman PG et al. Morphogenesis of the T4 tail and tail fibers. Virol J 7:355 (2010) PMID:21129200
